EC 2.1.1.45: thymidylate synthase (BRENDA) (part 7 of 11)
Reaction: 5,10-methylenetetrahydrofolate + dUMP = dihydrofolate + dTMP

Protein in Trypanosoma brucei: studied in [Al Chalabi 1977, Sienkiewicz 2008, Ferrari 2008]; Q27783 [Gibson 2016]
Natural substrates and products in Trypanosoma brucei: 5,10-methylenetetrahydrofolate + dUMP -> dihydrofolate + dTMP [Al Chalabi 1977, Gibson 2016]; the bifunctional folate and pyrimidine-metabolising enzyme dihydrofolate reductase-thymidylate synthase dihydrofolate reductase-thymidylate synthase is expressed from a single gene as a homodimer comprising of an N-terminal DHFR domain fused via a linker peptide to a thymidylate synthase domain at the C-terminus [Gibson 2016]
Substrates and products in Trypanosoma brucei: 5,10-methylenetetrahydrofolate + dUMP <=> dihydrofolate + dTMP [Al Chalabi 1977]; 5,10-methylenetetrahydrofolate + dUMP -> dihydrofolate + dTMP [Sienkiewicz 2008, Ferrari 2008]; no activity with folic acid and the structurally related pterins (biopterin, dihydrobiopterin, sepiapterin and neopterin) as substrates by enzyme DHFR-TS [Gibson 2016]
Cofactors in Trypanosoma brucei: N5,N10-methylenetetrahydrofolate [Sienkiewicz 2008, Ferrari 2008]; NADP+ [Gibson 2016]; NADPH [Gibson 2016]
Metals and ions in Trypanosoma brucei: KCl (the optimal ionic strength for both enzymes requires 100 mM KCl, with DHFR displaying 2.5fold activation and TS 4.5fold activation) [Gibson 2016]; Mg2+ (TS is activated 4.5fold at 10 mM MgCl2, but inhibited at higher concentrations of MgCl2. The activating effect is not additive with activation by KCl) [Gibson 2016]
Inhibitors (-) in Trypanosoma brucei: 2-mercaptoethanol [Al Chalabi 1977]; antrycide [Al Chalabi 1977]; dimidium [Al Chalabi 1977]; ethidium [Al Chalabi 1977]; Mg2+ [Al Chalabi 1977]; Pentamidine [Al Chalabi 1977]; prothidium [Al Chalabi 1977]; suramin [Al Chalabi 1977]; 2'-deoxy-5-fluorouridine 5'-phosphate [Sienkiewicz 2008]; pemetrexed [Sienkiewicz 2008, Gibson 2016]; raltitrexed [Sienkiewicz 2008, Gibson 2016]; 1,1-bis-(4-hydroxyphenyl)-1H-naphtho[1,2-c]furan-3-one [Ferrari 2008]; 3,3-bis-(3-chloro-4-hydroxyphenyl)-1H,3H-[1,8-c,d]pyran-1-one [Ferrari 2008]; benzyloxycarbonylamino-N,O-didansyl-L-tyrosine [Ferrari 2008]; N,O-didansyl-L-tyrosine [Ferrari 2008]; 5-fluorodeoxyuridine monophosphate [Gibson 2016]; 5-fluorouracil [Gibson 2016]; methotrexate [Gibson 2016]; analysis of enzyme susceptibility to a range of classical inhibitors normally used in the treatment of cancer, bacterial or protozoal infections, in vivo effects in presence of absence of thymidine and/or folate, overview. Modulating certain medium components can affect drug sensitivity, presumably by either competition for uptake and competition for the active site of DHFR-TS. In the case of one human thymidylate synthase inhibitor raltitrexed, the inhibitor is more potent against the intact parasite. Addition of extra glutamic acid residues not only improves retention in the cell, but also increases potency against thymidylate synthase, as it does in human cells. No inhibition by FdUMP [Gibson 2016]; nolatrexed [Gibson 2016]; pyrimethamine [Gibson 2016]; trimethoprim [Gibson 2016]; trimetrexate [Gibson 2016]
Ki in Trypanosoma brucei: 0.000000095 mM for methotrexate (pH 7.4, 25°C, recombinant enzyme) [Gibson 2016]; 0.000000597 mM for trimetrexate (pH 7.4, 25°C, recombinant enzyme) [Gibson 2016]; 0.00000635 mM for pyrimethamine (pH 7.4, 25°C, recombinant enzyme) [Gibson 2016]; 0.0000176 mM for trimethoprim (pH 7.4, 25°C, recombinant enzyme) [Gibson 2016]; 0.0000931 mM for raltitrexed (pH 7.4, 25°C, recombinant enzyme) [Gibson 2016]; 0.00029 mM for pemetrexed (pH 7.4, 25°C, recombinant enzyme) [Gibson 2016]; 0.000348 mM for nolatrexed (pH 7.4, 25°C, recombinant enzyme) [Gibson 2016]
KM in Trypanosoma brucei: Michaelis-Menten kinetics [Gibson 2016]
Specific activity in Trypanosoma brucei: 0.00012 µmol/min/mg [Al Chalabi 1977]; 0.0088 µmol/min/mg (purified recombinant bifunctional enzyme DHFR-TS with Tsf tag, pH 7.4, 25°C from a TS-deficient Escherichia coli strain (thyA-)) [Gibson 2016]
Function in Trypanosoma brucei: malfunction (growth of single-knockout lines of dihydrofolate reductase-thymidylate synthase in vitro are identical to wild type cells, whereas double-knockout lines of dihydrofolate reductase-thymidylate synthase have an absolute requirement for thymidine) [Sienkiewicz 2008]; physiological function (DHFRTS is essential for parasite survival) [Sienkiewicz 2008]; physiological function (DHFR-TS is essential for cell survival of Trypanosoma brucei) [Gibson 2016]
Expression in Trypanosoma brucei: DHFR activity in lysates of Escherichia coli expressing Tsf-TbDHFR-TS is about 6fold more active than those expressing His6-TbDHFR-TS. In addition, thymidylate synthase activity, which has proved elusive with the His6-protein, is detectable. Stabilization of the TS activity with dUMP, without affect on DHFR stability. No stabilisation observed with CH2THF and other pyrimidine nucleotides, including the uracil-containing ribonucleotides and deoxyribonucleotides, and the thymidine-containing deoxyribonucleotides, overview [Gibson 2016]
Source tissue in Trypanosoma brucei: blood (intracellular parasites, host blood) [Al Chalabi 1977]; blood (obtained from infected rat blood) [Al Chalabi 1977]
Variants in Trypanosoma brucei: DHFR activity in lysates of Escherichia coli expressing Tsf-TbDHFR-TS is about 6fold more active than those expressing His6-TbDHFR-TS. In addition, thymidylate synthase activity, which has proved elusive with the His6-protein, is detectable. Stabilization of the TS activity with dUMP, without affect on DHFR stability. No stabilisation observed with CH2THF and other pyrimidine nucleotides, including the uracil-containing ribonucleotides and deoxyribonucleotides, and the thymidine-containing deoxyribonucleotides, overview [Gibson 2016]
Subunits in Trypanosoma brucei: the bifunctional folate and pyrimidine-metabolising enzyme dihydrofolate reductase-thymidylate synthase dihydrofolate reductase-thymidylate synthase is expressed from a single gene as a homodimer comprising of an N-terminal DHFR domain fused via a linker peptide to a TS domain at the C-terminus [Gibson 2016]
pH optimum in Trypanosoma brucei: 7 (TS activity) [Gibson 2016]
Temperature optimum in Trypanosoma brucei: 25 °C (assay at) [Gibson 2016]
Cloning in Trypanosoma brucei: recombinant expression of bifunctional Trypanosoma brucei DHFR-TS in form of a fusion protein incorporating Escherichia coli elongation factor Ts (Tsf), in Escherichia coli strain BL21 Star (DE3). The Tsf open reading frame is amplified by PCR from the genomic DNA of Eschrichia coli strain K12, cloning procedure overview. Expression constructs carrying a thymidylate synthase (TS) domain from Trypanosoma brucei, Leishmania major and Homo sapiens are expressed in a TS-deficient Escherichia coli strain (thyA-), while TbDHFR without thymidylate synthase is expressed in the parental thyA+ strain [Gibson 2016]
Purification in Trypanosoma brucei: recombinant Trypanosoma brucei Tsf-DHFR-TS from Escherichia coli strain BL21 Star (DE3) by methotrexate affinity chromatography and gel filtration [Gibson 2016]
Application in Trypanosoma brucei: medicine (possible target for chemotherapeutic attack) [Al Chalabi 1977]; drug development (the enzyme is a target for drug development in the treatement of Human African trypanosomiasis (HAT), an infectious disease caused by two distinct subspecies of the protozoan parasite Trypanosoma brucei subsp. gambiense and Trypanosoma brucei subsp. rhodesiense) [Gibson 2016]
Names used in Trypanosoma brucei: DHFRTS [Sienkiewicz 2008]; dihydrofolate reductase-thymidylate synthase (bifunctional enzyme) [Sienkiewicz 2008]; DHFR-TS [Gibson 2016]; dihydrofolate reductase-thymidylate synthase [Gibson 2016]; cf. EC 1.5.1.3 [Gibson 2016]

Protein in Rattus norvegicus: studied in [Galivan 1974, Al Chalabi 1977, Nakata 1987, So 1994, Felczak 2000, Golos 2001]; H35 hepatoma cells [Belfort 1983]; rat; H35 hepatoma cells [Balinska 1991]
Natural substrates and products in Rattus norvegicus: 5,10-methylenetetrahydrofolate + dUMP -> dihydrofolate + dTMP [Galivan 1974, Al Chalabi 1977, Belfort 1983, Nakata 1987, Balinska 1991, So 1994, Felczak 2000, Golos 2001]
Substrates and products in Rattus norvegicus: 5,10-methylenetetrahydrofolate + dUMP <=> dihydrofolate + dTMP [Galivan 1974, Al Chalabi 1977, Belfort 1983, Nakata 1987, Balinska 1991, So 1994, Felczak 2000, Golos 2001]; (6S)-tetrahydropteroylglutamate + 2-deoxyuridylate -> 7,8-dihydropteroylglutamate + thymidine phosphate [Nakata 1987]; 5,10-formyltetrahydropteroylheptaglutamate + dUMP <=> ? [Balinska 1991]; 5,10-methylenetetrahydrofolylheptaglutamate + 2'-deoxyuridylate <=> 7,8-dihydrofolylheptaglutamate + thymidine phosphate [Balinska 1991]; 5,10-methylenetetrahydrofolylpentaglutamate + 2'-deoxyuridylate <=> 7,8-dihydrofolylpentaglutamate + thymidine phosphate [Balinska 1991]; 5,10-methylenetetrahydropteroylheptaglutamate + 2'-deoxyuridylate <=> 7,8-dihydropteroylheptaglutamate + thymidine phosphate [Balinska 1991]; 5,10-methylenetetrahydropteroylpentaglutamate + 2'-deoxyuridylate <=> 7,8-dihydropteroylpentaglutamate + thymidine phosphate [Balinska 1991]; 5-bromo-2'-deoxyuridine 5'-monophosphate + ? -> ? (dehalogenated by recombinant rat hepatoma enzyme) [Felczak 2000]; 5-iodo-2'-deoxyuridine 5'-monophosphate + ? -> ? (dehalogenated by recombinant rat hepatoma enzyme) [Felczak 2000]; N5,10-methylenetetrahydrofolate + 2'-deoxyuridine 5'-dithiophosphate -> 7,8-dihydrofolate + ? [Golos 2001]; N5,10-methylenetetrahydrofolate + 2'-deoxyuridine 5'-thiophosphate -> 7,8-dihydrofolate + ? [Golos 2001]
Inhibitors (-) in Rattus norvegicus: 5-fluoro-2'-deoxyuridylic acid [Galivan 1974, Nakata 1987, So 1994, Golos 2001]; 2'-deoxyuridine [Nakata 1987]; dTMP [Nakata 1987]; methopterin [Nakata 1987]; Procion blue [Nakata 1987]; UDP-glucuronate [Nakata 1987]; 10-formyldihydropteroylglutamate [Balinska 1991]; 10-formyldihydropteroylheptaglutamate [Balinska 1991]; 10-formyltetrahydrofolate [Balinska 1991]; 10-Formyltetrahydrofolylheptaglutamate [Balinska 1991]; 10-Formyltetrahydrofolylmonoglutamate [Balinska 1991]; 10-formyltetrahydropteroylheptaglutamate [Balinska 1991]; 10-formyltetrahydropteroylpolyglutamate [Balinska 1991]; N10-formyltetrahydrofolate [Balinska 1991]; TomudexR [Golos 2001]
Ki in Rattus norvegicus: 0.000005 mM for 5-fluoro-2'-deoxyuridylic acid [Nakata 1987]; 0.0001 mM for Procion blue (variable substrate 2'-deoxyuridine) [Nakata 1987]; 0.00022 mM for Procion blue (variable substrate 5,10-methylenetetrahydropteroylglutamate) [Nakata 1987]; 0.023 mM for methopterin [Nakata 1987]; 0.07 mM for dTMP (variable substrate 2'-deoxyuridine) [Nakata 1987]; 0.073 mM for methopterin (variable substrate 2'-deoxyuridine) [Nakata 1987]; 0.24 mM for dTMP (variable substrate 5,10-methylenetetrahydropteroylglutamate) [Nakata 1987]; 0.0001 mM for 10-Formyltetrahydrofolylheptaglutamate [Balinska 1991]; 0.0007 mM for 10-formyldihydropteroylheptaglutamate [Balinska 1991]; 0.0024 mM for 10-Formyltetrahydrofolylmonoglutamate [Balinska 1991]; 0.0075 mM for 10-formyldihydropteroylglutamate [Balinska 1991]
KM in Rattus norvegicus: 0.0068 mM for 2'-deoxyuridylate [Nakata 1987]; 0.065 mM for 5,10-methylenetetrahydrofolate [Nakata 1987]; 0.00068 mM for 5,10-formyltetrahydropteroylheptaglutamate [Balinska 1991]; 0.00074 mM for 5,10-methenyltetrahydropteroylpentaglutamate [Balinska 1991]; 0.00365 mM for 2'-deoxyuridylate [Golos 2001]; 0.0155 mM for 2'-deoxyuridylate 5'-dithiophosphate [Golos 2001]; 0.037 mM for 2'-deoxyuridylate 5'-thiophosphate [Golos 2001]
kcat in Rattus norvegicus: 0.583 s-1 for 2'-deoxyuridine [Nakata 1987]
Specific activity in Rattus norvegicus: 0.6 µmol/min/mg [Felczak 2000]
Source tissue in Rattus norvegicus: liver [Galivan 1974, Al Chalabi 1977, Nakata 1987, Balinska 1991, So 1994, Felczak 2000, Golos 2001]; fetus [Al Chalabi 1977, So 1994]
Subunits in Rattus norvegicus: dimer [Galivan 1974, Belfort 1983, So 1994]; dimer (2 * 35000, SDS-PAGE) [Nakata 1987]
Molecular weight in Rattus norvegicus: 35000 Da (2 * 35000, SDS-PAGE) [Nakata 1987]; 68000 Da (gel filtration) [Nakata 1987]
pH optimum in Rattus norvegicus: 7.3-8 (half-maximal activity at pH 6.3) [Nakata 1987]; 6.5-7 [Golos 2001]
pH range in Rattus norvegicus: 4-8 [Golos 2001]
pH stability in Rattus norvegicus: 7-9 (70% maximal activity at either pH 7.0 or 9.0, half-maximal activity at pH 6.3) [Nakata 1987]
Storage in Rattus norvegicus: 4°C, enzyme retains activity for about 3 weeks when stored with 20 mM dithiothreitol and 0.1 mM dUMP, without dithiothreitol purified enzyme is inactivated totally in 2 days, without dUMP enzyme keeps 50% activity after 1 week [Nakata 1987]
Purification in Rattus norvegicus: recombinant enzyme, expressed in E. coli [Golos 2001]

Protein in Enterococcus faecalis: studied in [Wahba 1962, Fridland 1971, Horinishi 1972, Danenberg 1977, Bisson 1981, Ferrari 2008]; synonym Enterococcus faecalis, strain R [Blakeley 1963]; thyA (Q834R3) [Catalano 2016]
Natural substrates and products in Enterococcus faecalis: 5,10-methylenetetrahydrofolate + dUMP -> dihydrofolate + dTMP [Wahba 1962, Horinishi 1972]; 5,10-methylenetetrahydrofolate + dUMP -> dihydrofolate + dTMP (key function in DNA synthesis, repair and cell division) [Blakeley 1963, Danenberg 1977]; 5,10-methylenetetrahydrofolate + dUMP -> dihydrofolate + dTMP (biosynthesis of thymidylic acid, only de novo source of thymidine, crucial for DNA replication in every organism) [Blakeley 1963, Fridland 1971, Danenberg 1977, Bisson 1981]
Substrates and products in Enterococcus faecalis: 5,10-methylenetetrahydrofolate + dUMP <=> dihydrofolate + dTMP [Wahba 1962, Fridland 1971, Horinishi 1972, Danenberg 1977, Bisson 1981]; 5,10-methylene-5,6,7,8-tetrahydrofolate + dUMP -> 7,8-dihydrofolate + dTMP [Blakeley 1963]; 5,10-methylenetetrahydrofolate + dUMP <=> dihydrofolate + dTMP (reverse reaction is at least 630times slower than the forward reaction) [Blakeley 1963]; UMP, dCMP and deoxyuridine are no substrates [Blakeley 1963]; 5,10-methylenetetrahydrofolate + dUMP -> dihydrofolate + dTMP [Ferrari 2008, Catalano 2016]
Cofactors in Enterococcus faecalis: N5,N10-methylenetetrahydrofolate [Ferrari 2008]
Activators (+) in Enterococcus faecalis: 2,3-Dimercaptopropanol (absolute requirement for a thiol, synthetase shows greatly dimished activity in absence) [Blakeley 1963]; KCN [Blakeley 1963]
Inhibitors (-) in Enterococcus faecalis: 5-fluoro-2'-deoxyuridine 5'-(p-aminophenyl phosphate) [Blakeley 1963]; 5-fluoro-2'-deoxyuridylic acid (very strong inhibition, pseudo-noncompetitive) [Blakeley 1963]; dihydrofolate [Blakeley 1963]; dTMP [Blakeley 1963, Horinishi 1972]; thymidine phosphate (product inhibition) [Blakeley 1963]; 5-fluoro-2'-deoxyuridylic acid [Fridland 1971, Danenberg 1977, Bisson 1981]; thymidine phosphate [Horinishi 1972]; 2-amino-4-hydroxyquinazoline folic acid [Danenberg 1977]; 1,1-bis-(4-hydroxyphenyl)-1H-naphtho[1,2-c]furan-3-one [Ferrari 2008]; 3,3-bis-(3-chloro-4-hydroxyphenyl)-1H,3H-[1,8-c,d]pyran-1-one [Ferrari 2008]; benzyloxycarbonylamino-N,O-didansyl-L-tyrosine [Ferrari 2008]; N,O-didansyl-L-tyrosine [Ferrari 2008]; 2-(4-hydroxy[1,1'-biphenyl]-3-yl)-4-methyl-1H-isoindole-1,3(2H)-dione [Catalano 2016]; 2-[2-(3-methoxyphenoxy)propyl]-4-methyl-1H-isoindole-1,3(2H)-dione [Catalano 2016]; 4'-[(4-methyl-1,3-dioxo-1,3-dihydro-2H-isoindol-2-yl)methyl][1,1'-biphenyl]-2-carbonitrile [Catalano 2016]; 4,5,6,7-tetrachloro-2-[3-(phenylsulfanyl)propyl]-1H-isoindole-1,3(2H)-dione [Catalano 2016]; methotrexate [Catalano 2016]
Ki in Enterococcus faecalis: 0.000004 mM for 5-fluoro-2'-deoxyuridylic acid [Blakeley 1963]; 0.024 mM for dTMP [Blakeley 1963, Horinishi 1972]; 0.002 mM for 2-(4-hydroxy[1,1'-biphenyl]-3-yl)-4-methyl-1H-isoindole-1,3(2H)-dione (pH not specified in the publication, temperature not specified in the publication) [Catalano 2016]; 0.013 mM for 2-[2-(3-methoxyphenoxy)propyl]-4-methyl-1H-isoindole-1,3(2H)-dione (pH not specified in the publication, temperature not specified in the publication) [Catalano 2016]; 0.024 mM for 4,5,6,7-tetrachloro-2-[3-(phenylsulfanyl)propyl]-1H-isoindole-1,3(2H)-dione (pH not specified in the publication, temperature not specified in the publication) [Catalano 2016]; 0.025 mM for 4'-[(4-methyl-1,3-dioxo-1,3-dihydro-2H-isoindol-2-yl)methyl][1,1'-biphenyl]-2-carbonitrile (pH not specified in the publication, temperature not specified in the publication) [Catalano 2016]
IC50 in Enterococcus faecalis: 0.013 mM for methotrexate (pH not specified in the publication, temperature not specified in the publication) [Catalano 2016]
KM in Enterococcus faecalis: 0.0057 mM for 2'-deoxyuridylate [Blakeley 1963, Horinishi 1972]; 0.016 mM for methylenetetrahydrofolate [Blakeley 1963]; 0.018 mM for methylenetetrahydrofolate [Blakeley 1963]; 0.035 mM for methylenetetrahydrofolate [Blakeley 1963]; 0.037 mM for methylenetetrahydrofolate [Blakeley 1963]; 0.039 mM for 5,10-methylenetetrahydrofolate [Blakeley 1963]; 0.043 mM for 5,10-methylenetetrahydrofolate [Fridland 1971]; 0.0136 mM for 5,10-methylenetetrahydrofolate (pH not specified in the publication, temperature not specified in the publication) [Catalano 2016]
Specific activity in Enterococcus faecalis: 54 µmol/min/mg [Horinishi 1972]; 0.17 µmol/min/mg [Danenberg 1977]; 0.27 µmol/min/mg [Danenberg 1977]
Crystal structure in Enterococcus faecalis: in complex with synthesized inhibitors and with methotrexate [Catalano 2016]
Purification in Enterococcus faecalis: partially [Blakeley 1963]
Names used in Enterococcus faecalis: ThyA [Catalano 2016]

Protein in Trypanosoma cruzi: sonya strain, maintained in ASH/XP mice; causes Chagas' disease in man [Al Chalabi 1977]; Q27793 [Senkovich 2009, Osorio 2013]; studied in [Chitnumsub 2009, Ferrari 2008]
Natural substrates and products in Trypanosoma cruzi: 5,10-methylenetetrahydrofolate + dUMP -> dihydrofolate + dTMP [Al Chalabi 1977, Osorio 2013]
Substrates and products in Trypanosoma cruzi: 5,10-methylenetetrahydrofolate + dUMP <=> dihydrofolate + dTMP [Al Chalabi 1977]; 5,10-methylenetetrahydrofolate + dUMP -> dihydrofolate + dTMP [Senkovich 2009, Chitnumsub 2009, Ferrari 2008]
Cofactors in Trypanosoma cruzi: N5,N10-methylenetetrahydrofolate [Senkovich 2009, Chitnumsub 2009, Ferrari 2008]
Inhibitors (-) in Trypanosoma cruzi: 2-mercaptoethanol [Al Chalabi 1977]; 5-fluorouracil [Al Chalabi 1977]; aminopterin [Al Chalabi 1977]; antrycide [Al Chalabi 1977]; dimidium [Al Chalabi 1977]; ethidium [Al Chalabi 1977]; Mg2+ [Al Chalabi 1977]; Pentamidine [Al Chalabi 1977]; prothidium [Al Chalabi 1977]; suramin [Al Chalabi 1977]; trimethoprim [Al Chalabi 1977]; 1,1-bis-(4-hydroxyphenyl)-1H-naphtho[1,2-c]furan-3-one [Ferrari 2008]; 3,3-bis-(3-chloro-4-hydroxyphenyl)-1H,3H-[1,8-c,d]pyran-1-one [Ferrari 2008]; benzyloxycarbonylamino-N,O-didansyl-L-tyrosine [Ferrari 2008]; N,O-didansyl-L-tyrosine [Ferrari 2008]; atherospermidine (competitive inhibition) [Osorio 2013]; isomoschatoline (competitive inhibition) [Osorio 2013]; liriodenine (competitive inhibition) [Osorio 2013]; melosmine (competitive inhibition) [Osorio 2013]; methotrexate (competitive inhibition) [Osorio 2013]; inhibitory effect of antifolate drugs on enzymatic activity, and inhibitory activity of four aporphine alkaloids from Rollinia pittieri and Pseudomalmea boyacana, and some 2,4-diamino-pyrimidine antifolates, overview [Osorio 2013]; pyrimethamine (competitive inhibition) [Osorio 2013]; trimethoprim (competitive inhibition) [Osorio 2013]
Specific activity in Trypanosoma cruzi: 0.00035 µmol/min/mg (intracellular form) [Al Chalabi 1977]; 0.00119 µmol/min/mg (blood form) [Al Chalabi 1977]; 0.00156 µmol/min/mg (culture form) [Al Chalabi 1977]
Function in Trypanosoma cruzi: evolution (dihydrofolate reductase (DHFR) and thymidylate synthase (TS) have undergone a fusion event generating a single polypeptide but conserving the two functions in trypanosomatids) [Osorio 2013]; physiological function (dihydrofolate reductase is an essential enzyme in the tetrahydrofolate pathway which catalyzes the NADPH-dependent reduction of 7,8-dihydrofolate (H2F) to the 5,6,7,8-tetrahydrofolate needed to maintain intracellular pools of tetrahydrofolate and its derivatives. These are essential cofactors in the biosynthesis of purines, pyrimidines and several amino acids) [Osorio 2013]
Source tissue in Trypanosoma cruzi: blood (intracellular parasites, host blood) [Al Chalabi 1977]
Subunits in Trypanosoma cruzi: homodimer (x-ray crystallography) [Senkovich 2009]; x * 58000, recombinant bifunctional enzyme DHFR-TS, SDS-PAGE [Osorio 2013]
Molecular weight in Trypanosoma cruzi: 200000 Da (gel filtration) [Al Chalabi 1977]; 58800 Da (calculated from amino acid sequence) [Chitnumsub 2009]
pH optimum in Trypanosoma cruzi: 6 (assay at) [Osorio 2013]
Temperature optimum in Trypanosoma cruzi: 28 °C (assay at) [Osorio 2013]
Storage in Trypanosoma cruzi: -20°C, purified recombinant protein, stable at pH 6.0 over a period of 1 month [Osorio 2013]
Crystal structure in Trypanosoma cruzi: the enzyme in folate-free state, in complex with trimetrexate, and in complex with methotrexate is crystallized by the hanging drop vapor diffusion method, using 16-20% (v/v) 5-methylpentane-2,3-diol, 8-12% (w/v) PEG 4000, 0.1 M potassium citrate pH 6.0, or 1.5-1.7 M ammonium sulfate, 0.01 M magnesium chloride, 5% (w/v) ethylene glycol, 0.05 M Tris pH 7.5, or 17% (v/v) 5-methylpentane-2,3-diol, 10% (w/v) PEG 4000, 0.1 M potassium citrate pH 6.0 [Senkovich 2009]; in complexes with the dihydrotriazine-based or quinazoline-based antifolates C-448, cycloguanil, and Q-8, microbatch method, using 0.1-0.2 M ammonium acetate, 20-22% (w/v) PEG 4000 and 0.1 M sodium citrate buffer pH 5.6 [Chitnumsub 2009]
Cloning in Trypanosoma cruzi: expressed in Escherichia coli BL21(DE3) cells [Chitnumsub 2009]; recombinant bifunctional enzyme DHFR-TS, DNA and amino acid sequence determination and analysis, recombinant expression of His-tagged enzyme in Escherichia coli strain M15(pREP4) [Osorio 2013]
Purification in Trypanosoma cruzi: methotrexate affinity column chromatography [Chitnumsub 2009]; recombinant His-tagged enzyme from Escherichia coli strain M15(pREP4) by nickel affinity chromatography [Osorio 2013]
Application in Trypanosoma cruzi: medicine (possible target for chemotherapeutic attack) [Al Chalabi 1977]
Names used in Trypanosoma cruzi: DHFR-TS [Senkovich 2009, Chitnumsub 2009, Osorio 2013]; dihydrofolate reductase-thymidylate synthase [Senkovich 2009, Chitnumsub 2009, Osorio 2013]

Protein in Streptococcus pneumoniae: studied in [McCuen 1975, Danenberg 1977, Haertle 1979, Pattanakitsakul 1984, Ferrari 2008]
Natural substrates and products in Streptococcus pneumoniae: 5,10-methylenetetrahydrofolate + dUMP -> dihydrofolate + dTMP [McCuen 1975, Danenberg 1977, Haertle 1979, Pattanakitsakul 1984]
Substrates and products in Streptococcus pneumoniae: 5,10-methylenetetrahydrofolate + dUMP <=> dihydrofolate + dTMP [McCuen 1975, Danenberg 1977, Haertle 1979, Pattanakitsakul 1984]; uridylate, cytidylate and deoxycytidylate are not substrates [McCuen 1975]; 5,10-methylenetetrahydrofolate + dUMP -> dihydrofolate + dTMP [Ferrari 2008]
Cofactors in Streptococcus pneumoniae: N5,N10-methylenetetrahydrofolate [Ferrari 2008]
Metals and ions in Streptococcus pneumoniae: Mg2+ (requirement depending upon the buffer) [McCuen 1975]; Mg2+ [Haertle 1979]
Inhibitors (-) in Streptococcus pneumoniae: 2,4-diamino pteridine [McCuen 1975]; 2,4-diamino quinazoline antifolate [McCuen 1975]; 2-amino-4-hydroxyquinazoline [McCuen 1975]; aminopterin [McCuen 1975]; deaza-aminopterin [McCuen 1975]; methasquin [McCuen 1975]; methopterin [McCuen 1975]; quinaspar [McCuen 1975]; SK 28,757 [McCuen 1975]; SK 28,758 [McCuen 1975]; SK 28,815 [McCuen 1975]; 2-amino-4-hydroxyquinazoline folic acid [Danenberg 1977]; 1,1-bis-(4-hydroxyphenyl)-1H-naphtho[1,2-c]furan-3-one [Ferrari 2008]; 3,3-bis-(3-chloro-4-hydroxyphenyl)-1H,3H-[1,8-c,d]pyran-1-one [Ferrari 2008]; benzyloxycarbonylamino-N,O-didansyl-L-tyrosine [Ferrari 2008]; N,O-didansyl-L-tyrosine [Ferrari 2008]
Ki in Streptococcus pneumoniae: 0.0013 mM for SK 28,757 [McCuen 1975]; 0.0013 mM for 2,4-diamino quinazoline [McCuen 1975]; 0.0015 mM for SK 28,758 [McCuen 1975]; 0.0029 mM for methasquin [McCuen 1975]; 0.0029 mM for SK 28,815 [McCuen 1975]; 0.003 mM for 2,4-diamino quinazoline antifolate [McCuen 1975]; 0.0044 mM for quinaspar [McCuen 1975]; 0.0075 mM for deaza-aminopterin [McCuen 1975]; 0.0284 mM for methopterin [McCuen 1975]; 0.03 mM for 2,4-diamino pteridine [McCuen 1975]; 0.0347 mM for aminopterin [McCuen 1975]
KM in Streptococcus pneumoniae: 0.0308 mM for 2'-deoxyuridylate [McCuen 1975]; 0.266 mM for 5,10-methylenetetrahydrofolate [McCuen 1975]
Specific activity in Streptococcus pneumoniae: 0.002 µmol/min/mg [McCuen 1975]
Subunits in Streptococcus pneumoniae: dimer (2 * 34000-38000) [McCuen 1975]; dimer [Haertle 1979, Pattanakitsakul 1984]
Molecular weight in Streptococcus pneumoniae: 34000-38000 Da (gel filtration, sucrose density-gradient centrifugation) [McCuen 1975]; 70000 Da [McCuen 1975]
pH optimum in Streptococcus pneumoniae: 7-7.7 [McCuen 1975]
pH range in Streptococcus pneumoniae: 5-8 [McCuen 1975]

Protein in Plasmodium falciparum: studied in [So 1994, Cho 1996, Hekmat-Nejad 1996, Chanama 2011]; P13922 [Dasgupta 2008, Ferrari 2008]
Natural substrates and products in Plasmodium falciparum: 5,10-methylenetetrahydrofolate + dUMP -> dihydrofolate + dTMP [So 1994, Cho 1996, Hekmat-Nejad 1996]
Substrates and products in Plasmodium falciparum: 5,10-methylenetetrahydrofolate + dUMP <=> dihydrofolate + dTMP [So 1994, Cho 1996, Hekmat-Nejad 1996]; bifunctional enzyme dihydrofolate reductase-thymidylate synthase [So 1994, Hekmat-Nejad 1996]; 5,10-methylenetetrahydrofolate + dUMP -> dihydrofolate + dTMP [Dasgupta 2008, Ferrari 2008, Chanama 2011]
Cofactors in Plasmodium falciparum: N5,N10-methylenetetrahydrofolate [Dasgupta 2008, Ferrari 2008]
Inhibitors (-) in Plasmodium falciparum: 5-fluoro-2'-deoxyuridylic acid [So 1994, Hekmat-Nejad 1996]; 5-Fluoroorotate [Hekmat-Nejad 1996]; 5-fluorouracil [Hekmat-Nejad 1996]; D1694 [Hekmat-Nejad 1996]; D1694 pentaglutamate [Hekmat-Nejad 1996]; 1,1-bis-(4-hydroxyphenyl)-1H-naphtho[1,2-c]furan-3-one [Ferrari 2008]; 3,3-bis-(3-chloro-4-hydroxyphenyl)-1H,3H-[1,8-c,d]pyran-1-one [Ferrari 2008]; benzyloxycarbonylamino-N,O-didansyl-L-tyrosine [Ferrari 2008]; N,O-didansyl-L-tyrosine [Ferrari 2008]
Ki in Plasmodium falciparum: 0.0000015 mM for D1694 pentaglutamate [Hekmat-Nejad 1996]; 0.000002 mM for 5-fluoro-2'-deoxyuridylic acid [Hekmat-Nejad 1996]; 0.0000028 mM for D1694 [Hekmat-Nejad 1996]; 0.002 mM for 5-fluoro-2'-deoxyuridylic acid [Hekmat-Nejad 1996]
KM in Plasmodium falciparum: 0.0013 mM for 2'-deoxyuridylate (native enzyme) [Hekmat-Nejad 1996]; 0.002 mM for 2'-deoxyuridylate (recombinant enzyme) [Hekmat-Nejad 1996]; 0.03 mM for 5,10-methylenetetrahydrofolate (native enzyme) [Hekmat-Nejad 1996]; 0.039 mM for 5,10-methylenetetrahydrofolate (recombinant enzyme) [Hekmat-Nejad 1996]
kcat in Plasmodium falciparum: 0.84 s-1 for 5,10-methylenetetrahydrofolate (D4 N-terminal tail mutant enzyme) [Dasgupta 2008]; 1.2 s-1 for 5,10-methylenetetrahydrofolate (wild type enzyme) [Dasgupta 2008]; 1.4 s-1 for 5,10-methylenetetrahydrofolate (Ala-FACE mutant enzyme with residues 284, 285, 288, 289, and 292 mutated to Ala) [Dasgupta 2008]
Specific activity in Plasmodium falciparum: 0.0255 µmol/min/mg [Hekmat-Nejad 1996]
Variants in Plasmodium falciparum: C490A (inactive) [Chanama 2011]; R470D (inactive) [Chanama 2011]
Subunits in Plasmodium falciparum: dimer [So 1994]; dimer (2 * 31000, SDS-PAGE) [Hekmat-Nejad 1996]; homodimer [Chanama 2011]
Molecular weight in Plasmodium falciparum: 31000 Da (2 * 31000, SDS-PAGE) [Hekmat-Nejad 1996]; 71000 Da [Hekmat-Nejad 1996]
Cloning in Plasmodium falciparum: Escherichia coli cells carrying an expression plasmid with the malarial dihydrofolate reductase-thymidylate synthase [Hekmat-Nejad 1996]; expressed in Escherichia coli BL21(DE3) cells [Dasgupta 2008]; expressed in Escherichia coli chi2913RecA and BL21(DE3)pLysS cells [Chanama 2011]
Purification in Plasmodium falciparum: recombinant enzyme, expressed in E. coli [Hekmat-Nejad 1996]; methotrexate-Sepharose column chromatography and anion exchange column chromatography [Chanama 2011]
Application in Plasmodium falciparum: medicine [So 1994]; medicine (development of antimalarial drugs, selective chemoptherapy directed at malarial TS, inhibitors of pyrimidine biosynthesis shall be considered for malaria chemotherapy) [Hekmat-Nejad 1996]
Names used in Plasmodium falciparum: thymidylate synthase-dihydrofolate reductase (bifunctional enzyme) [Dasgupta 2008]; TS-DHFR [Dasgupta 2008]

References:
[Wahba 1962] Wahba, A.J.; Friedkin, M. The enzymatic synthesis of thymidylate. I. Early steps in the purification of thymidylate synthetase of Escherichia coli (1962), J. Biol. Chem., 237, 3794-3801.
[Blakeley 1963] Blakeley, R.L. The biosythesis of thymidylic acid. IV. Further studies on thymidylate synthetase (1963), J. Biol. Chem., 238, 2113-2118.
[Fridland 1971] Fridland, A.; Langenbach, R.J.; Heidelberger, C. Purification of thymidylate synthetase from Ehrlich ascites carcinoma cells (1971), J. Biol. Chem., 246, 7110-7114.
[Horinishi 1972] Horinishi, H.; Greenberg, D.M. Purification and properties of thymidylate synthase from calf thymus (1972), Biochim. Biophys. Acta, 258, 741-752.
[Galivan 1974] Galivan, J.; Maley, G.F.; Maley, F. Purification and properties of T2 bacteriophage-induced thymidylate synthetase (1974), Biochemistry, 13, 2282-2289.
[McCuen 1975] McCuen, R.W.; Sirotnak, F.M. Thymidylate synthetase from Diplococcus pneumoniae, properties and inhibition by folate analogs (1975), Biochim. Biophys. Acta, 384, 369-380.
[Al Chalabi 1977] Al Chalabi, K.; Gutteridge, W.E. Presence and properties of thymidylate synthase in trypanosomatids (1977), Biochim. Biophys. Acta, 481, 71-79.
[Danenberg 1977] Danenberg, P.V. Thymidylate synthetase - a target enzyme in cancer chemotherapy (1977), Biochim. Biophys. Acta, 473, 73-92.
[Haertle 1979] Haertle, T.; Wohlrab, F.; Guschlbauer, W. Thymidylate synthetase from Escherichia coli K12. Purification, and dependence of kinetic properties on sugar conformation and size of the 2 substituent (1979), Eur. J. Biochem., 102, 223-230.
[Bisson 1981] Bisson, L.F.; Thorner, J. Thymidylate synthetase from Saccharomyces cerevisiae. Purification and enzymic properties (1981), J. Biol. Chem., 256, 12456-12462.
[Belfort 1983] Belfort, M.; Moelleken, A.; Maley, G.F.; Maley, F. Purification and properties of T4 phage thymidylate synthetase produced by the cloned gene in an amplification vector (1983), J. Biol. Chem., 258, 2045-2051.
[Pattanakitsakul 1984] Pattanakitsakul, S.N.; Ruenwongsa, P. Characterization of thymidylate synthetase and dihydrofolate reductase from Plasmodium berghei (1984), Int. J. Parasitol., 14, 513-520.
[Nakata 1987] Nakata, R.; Tsukamoto, I.; Miyoshi, M.; Kojo, S. Purification and characterization of thymidylate synthetase from rat regenerating liver (1987), Biochim. Biophys. Acta, 924, 297-302.
[Balinska 1991] Balinska, M.; Rhee, M.; Whiteley, J.M.; Priest, D.G.; Galivan, J. Inhibition of mammalian thymidylate synthase by 10-formyltetrahydropteroylpolyglutamate (1991), Arch. Biochem. Biophys., 284, 219-222.
[So 1994] So, N.N.C.; Wong, P.C.L.; Ko, R.C. Angiostrongylus cantonensis: Characterization of thymidylate synthetase (1994), Exp. Parasitol., 79, 526-535.
[Cho 1996] Cho, S.W.; Lee, J.; Cho, E.H. Effects of mutation at arginine-218 residue on the reaction of synthetic thymidylate synthase and 5-fluorouracil (1996), Exp. Mol. Med., 28, 77-83.
[Hekmat-Nejad 1996] Hekmat-Nejad, M.; Rathod, P.K. Kinetics of Plasmodium flaciparum thymidylate synthase: interactions with high-affinity metabolites of 5-fluoroorotate and D1694 (1996), Antimicrob. Agents Chemother., 40, 1628-1632.
[Felczak 2000] Felczak, K.; Miazga, A.; Poznanski, J.; Bretner, M.; Kulikowski, T.; Dzik, J.M.; Golos, B.; Zielinski, Z.; Ciesla, J.; Rode, W. 5-Substituted N4-hydroxy-2'-deoxycytidines and their 5'-monophosphates: Synthesis, conformation, interaction with tumor thymidylate synthase, and in vitro antitumor activity (2000), J. Med. Chem., 43, 4647-4656.
[Golos 2001] Golos, B.; Dzik, J.M.; Kazimierczuk, Z.; Ciesla, J.; Zielinski, Z.; Jankowska, J.; Kraszewski, A.; Stawinski, J.; Rode, W.; Shugar, D. Interaction of thymidylate synthase with the 5'-thiophosphates, 5'-dithiophosphates, 5'-H-phosphonates and 5'-S-thiosulfates of 2'-deoxyuridine, thymidine and 5-fluoro-2'-deoxyuridine (2001), Biol. Chem., 382, 1439-1445.
[Dasgupta 2008] Dasgupta, T.; Anderson, K.S. Probing the role of parasite-specific, distant structural regions on communication and catalysis in the bifunctional thymidylate synthase-dihydrofolate reductase from Plasmodium falciparum (2008), Biochemistry, 47, 1336-1345.
[Sienkiewicz 2008] Sienkiewicz, N.; Jaros?awski, S.; Wyllie, S.; Fairlamb, A.H. Chemical and genetic validation of dihydrofolate reductase-thymidylate synthase as a drug target in African trypanosomes (2008), Mol. Microbiol., 69, 520-533.
[Senkovich 2009] Senkovich, O.; Schormann, N.; Chattopadhyay, D. Structures of dihydrofolate reductase-thymidylate synthase of Trypanosoma cruzi in the folate-free state and in complex with two antifolate drugs, trimetrexate and methotrexate (2009), Acta Crystallogr. Sect. D, 65, 704-716.
[Chitnumsub 2009] Chitnumsub, P.; Yuvaniyama, J.; Chahomchuen, T.; Vilaivan, T.; Yuthavong, Y. Crystallization and preliminary crystallographic studies of dihydrofolate reductase-thymidylate synthase from Trypanosoma cruzi, the Chagas disease pathogen (2009), Acta Crystallogr. Sect. F, 65, 1175-1178.
[Ferrari 2008] Ferrari, S.; Losasso, V.; Costi, M. Sequence-based identification of specific drug target regions in the thymidylate synthase enzyme family (2008), ChemMedChem, 3, 392-401.
[Chanama 2011] Chanama, M.; Chanama, S.; Shaw, P.J.; Chitnumsub, P.; Leartsakulpanich, U.; Yuthavong, Y. Formation of catalytically active cross-species heterodimers of thymidylate synthase from Plasmodium falciparum and Plasmodium vivax (2011), Mol. Biol. Rep., 38, 1029-1037.
[Osorio 2013] Osorio, E.; Aguilera, C.; Naranjo, N.; Mari­n, M.; Muskus, C. Biochemical characterization of the bifunctional enzyme dihydrofolate reductase-thymidylate synthase from Leishmania (Viannia) and its evaluation as a drug target (2013), Biomedica, 33, 393-401 .
[Gibson 2016] Gibson, M.W.; Dewar, S.; Ong, H.B.; Sienkiewicz, N.; Fairlamb, A.H. Trypanosoma brucei DHFR-TS revisited characterisation of a bifunctional and highly unstable recombinant dihydrofolate reductase-thymidylate synthase (2016), PLoS Negl. Trop. Dis., 10, e0004714 .
[Catalano 2016] Catalano, A.; Luciani, R.; Carocci, A.; Cortesi, D.; Pozzi, C.; Borsari, C.; Ferrari, S.; Mangani, S. X-ray crystal structures of Enterococcus faecalis thymidylate synthase with folate binding site inhibitors (2016), Eur. J. Med. Chem., 123, 649-664 .